Reaction: Harmaline <=> Harmine
KEGG reaction R08485

## Equation
Harmaline <=> Harmine

## Compounds
Harmaline (C06536, C13H14N2O)
Harmine (C06538, C13H12N2O)

## Substrate-product pairs
Harmaline / Harmine (RC02222)

## Pathways
Indole alkaloid biosynthesis (map00901)

## Enzymes
(EC 1.3.-.-)

## Comment
incomplete reaction (unidentified acceptor)
